Regulon: YxeR regulon
Organism: Lactobacillus brevis ATCC 367
Source: RegPrecise 3
Regulator type: Transcription factor
Regulation mode: repressor
Size: 3 genes in 1 operons
Method: comparative genomics reconstruction; positions are relative to the first gene's start codon
Biological process: Antibiotic resistance
Regulator family: TetR
Regulator locus tag: LVIS_2199
Regulog: YxeR - Lactobacillaceae

Regulated operons:
- yxeR-yxeA-yxeB. Sites: AAGTTGACACGGTGTCACTCA at -90 (score 4.3); TAAGTGACGCCGTGTCACTTA at -46 (score 5.1). Genes: yxeR (LVIS_2199): Predicted antibiotic resistance transcriptional reguator, TetR family; yxeA (LVIS_2198): Predicted antimicrobial peptide transporter, permease protein; yxeB (LVIS_2197): Predicted antimicrobial peptide transporter, ATP-binding protein.
